# DRC12
Organism: Homo sapiens
Identifier: Q494R4
Protein name: Dynein regulatory complex protein 12

Regulation collected from pathway and interaction resources:
1. Binding partners, no direction known: DRC12 [HuRI, IntAct; PMID 32296183]

Intercellular roles and location: intracellular